7,8-dihydroneopterin triphosphate biosynthesis in Streptococcus thermophilus (strain ATCC BAA-250 / LMG 18311)

Class: Cofactor biosynthesis

Sub-pathway: 7,8-dihydroneopterin triphosphate from GTP
Step 1 of 1: GTP cyclohydrolase 1, gene folE (stu1544), UniProt Q5M391, EC 3.5.4.16
  GTP + H2O = 7,8-dihydroneopterin 3'-triphosphate + formate + H(+) [RHEA:17473]
  Evidence for the pathway: by sequence model
